PEX5: pathway-derived functional interactions
Reactome functional interaction network. Organism: Homo sapiens.

- PEX5 is functionally linked, without direction, to [same complex, shared input] ACAA1, ACOT2, ACOT4, ACOT8, ACOX1, ACOX2, ACOX3, AGPS, AGXT, AMACR, ATM, BAAT, CAT, CRAT, CROT, DAO, DDO, DECR2, DHRS4, ECH1, ECI2, EHHADH, EPHX2, GNPAT, GSTK1, HACL1, HAO1, HAO2, HMGCL, HSD17B4, IDE, IDH1, LONP2, MAP1LC3B, MLYCD, MPV17, NBR1, NOS2, NUDT19, NUDT7, PAOX, PECR, PEX1, PEX10, PEX12, PEX13, PEX14, PEX2, PEX26, PEX6, PEX7, PHYH, PIPOX, RPS27A, SCP2, SLC27A2, SQSTM1, TYSND1, UBA52, UBB, UBC, UBE2D1, UBE2D2, UBE2D3, USP30, USP9X, ZFAND6.